Nitrogen Metabolism in Escherichia coli O83:H1 str. NRG 857C
Subsystem of iNRG857_1313, a genome-scale metabolic model of Escherichia coli O83:H1 str. NRG 857C. It holds 9 reactions and 14 genes.

1. Allantoinase (ALLTN), EC 3.5.2.5
   Allantoin + H2O => Allantoate + H+  (cytosol)
   Genes: NRG857_02420
   Rhea 30822, 30821; MetaNetX MNXR95769

2. NADH:flavorubredoxin oxidoreductase (NHFRBO), EC 1.7.1.14
   H+ + NADH + 2 Nitric oxide => H2O + Nitrous oxide + NAD+  (cytosol)
   Genes: NRG857_13260 and NRG857_13265
   Rhea 29610, 29609; KEGG R02492; MetaNetX MNXR101954

3. Nitric oxide dioxygenase (NODOx), EC 1.14.12.17
   NADH + 2 Nitric oxide + 2 O2 => H+ + NAD+ + 2 Nitrate  (cytosol)
   Genes: NRG857_12670
   Rhea 19472, 19469; KEGG R05724; MetaNetX MNXR101996

4. Nitric oxide dioxygenase (NODOy), EC 1.14.12.17
   NADPH + 2 Nitric oxide + 2 O2 => H+ + NADP+ + 2 Nitrate  (cytosol)
   Genes: NRG857_12670
   Rhea 19465, 19467; KEGG R05725; MetaNetX MNXR101997

5. Nitrate reductase (Ubiquinol-8) (NO3R1bpp)
   Nitrate [periplasm] + Ubiquinol-8 [cytosol] => H2O [periplasm] + Nitrite [periplasm] + Ubiquinone-8 [cytosol]
   Genes: (napB and NRG857_11195) and NRG857_11175 and napG and napH
   Rhea 29126, 29125; MetaNetX MNXR101987

6. Nitrite Reductase (Ubiquinole-8, periplasm) (NTRIR3pp)
   2 H+ [periplasm] + Nitrite [periplasm] + 3 Ubiquinol-8 [cytosol] => 2 H2O [periplasm] + Ammonium [periplasm] + 3 Ubiquinone-8 [cytosol]
   Genes: nrfA and NRG857_20390 and NRG857_20395 and NRG857_20400
   Rhea 29157, 29155; MetaNetX MNXR102064

7. Nitrite Reductase (Menaquinole-8, periplasm) (NTRIR4pp)
   2 H+ [periplasm] + 3 Menaquinol 8 [cytosol] + Nitrite [periplasm] => 2 H2O [periplasm] + 3 Menaquinone 8 [cytosol] + Ammonium [periplasm]
   Genes: nrfA and NRG857_20390 and NRG857_20395 and NRG857_20400
   Rhea 29164, 29166; MetaNetX MNXR102065

8. Nitrate reductase (Menaquinol-8) (periplasm) (NO3R2bpp), EC 1.7.99.4
   Menaquinol 8 [cytosol] + Nitrate [periplasm] => H2O [periplasm] + Menaquinone 8 [cytosol] + Nitrite [periplasm]
   Genes: (napB and NRG857_11195) and NRG857_11175
   MetaNetX MNXR101989

9. Ureidoglycolate hydrolase (UGLYCH), EC 3.5.3.19, 3.5.1.116
   H2O + 2 H+ + (-)-Ureidoglycolate => CO2 + Glyoxylate + 2 Ammonium  (cytosol)
   Genes: NRG857_02390
   Rhea 19811, 19810; KEGG R00469; MetaNetX MNXR105091